Reaction: NADP+ + 1,2-Dihydronaphthalene-1,2-diol <-> H+ + NADPH + Naphthalene-1,2-diol (SABIO-RK)

Homo sapiens: enzyme, AKR1C2 (P52895). Source: Structural and functional comparison of two human liver dihydrodiol dehydrogenases associated with 3 alpha-hydroxysteroid dehydrogenase activity (PMID 1554355).
  1,2-Dihydronaphthalene-1,2-diol + NADP+ => Naphthalene-1,2-diol + NADPH + H+; tissue liver; rate law Michaelis-Menten; pH 7.4, 25 °C; concentration(NADP+) 0.00025 M, kcat 0.02833 s^-1, Km(1,2-Dihydronaphthalene-1,2-diol) 0.00022 M
Homo sapiens: 3alpha-hydroxysteroid dehydrogenase (B-specific) (EC 1.1.1.50), AKR1C4 (P17516). Source: Structural and functional comparison of two human liver dihydrodiol dehydrogenases associated with 3 alpha-hydroxysteroid dehydrogenase activity (PMID 1554355).
  1,2-Dihydronaphthalene-1,2-diol + NADP+ => Naphthalene-1,2-diol + NADPH + H+; tissue liver; rate law Michaelis-Menten; pH 7.4, 25 °C; kcat 0.09 s^-1, concentration(NADP+) 0.00025 M, Km(1,2-Dihydronaphthalene-1,2-diol) 0.00042 M
Macaca fuscata fuscata: trans-1,2-dihydrobenzene-1,2-diol dehydrogenase (EC 1.3.1.20), DHDH (Q7JK39). Source: Cloning and sequencing of the cDNA species for mammalian dimeric dihydrodiol dehydrogenases (PMID 10477285).
  1,2-Dihydronaphthalene-1,2-diol + NADP+ => NADPH + H+ + Naphthalene-1,2-diol; tissue kidney; rate law Ordered Bi Bi; recombinant; pH 10, 25 °C; Vmax 0.0006 mol s^-1 g^-1, concentration(NADP+) 0.00025 M, Km(1,2-Dihydronaphthalene-1,2-diol) 0.0026 M
Oryctolagus cuniculus: trans-1,2-dihydrobenzene-1,2-diol dehydrogenase (EC 1.3.1.20), DHDH (Q9TV70). Source: Inhibition of dimeric dihydrodiol dehydrogenases of rabbit and pig lens by ascorbic acid (PMID 2018468).
  NADP+ + 1,2-Dihydronaphthalene-1,2-diol => H+ + NADPH + Naphthalene-1,2-diol; tissue lens; inhibited by L-Ascorbate; rate law Competitive inhibition; pH 7.5, 25 °C; concentration(1,2-Dihydronaphthalene-1,2-diol) 9e-05 to 0.0009 M, IC50(L-Ascorbate) 0.0009 M, concentration(L-Ascorbate) 0.0001 to 0.0011 M, concentration(NADP+) 0.00025 M, Ki(L-Ascorbate) 0.0002 M
  1,2-Dihydronaphthalene-1,2-diol + NADP+ => Naphthalene-1,2-diol + NADPH + H+; tissue lens; inhibited by Isoascorbate; rate law Competitive inhibition; pH 7.5, 25 °C; concentration(NADP+) 0.00025 M, concentration(Isoascorbate) 1e-05 to 0.0009 M, Ki(Isoascorbate) 1.7e-05 M, concentration(1,2-Dihydronaphthalene-1,2-diol) 9e-05 to 0.0009 M, IC50(Isoascorbate) 0.00013 M
Sus scrofa: trans-1,2-dihydrobenzene-1,2-diol dehydrogenase (EC 1.3.1.20), DHDH (Q9TV69). Source: Inhibition of dimeric dihydrodiol dehydrogenases of rabbit and pig lens by ascorbic acid (PMID 2018468).
  NADP+ + 1,2-Dihydronaphthalene-1,2-diol => NADPH + H+ + Naphthalene-1,2-diol; tissue lens; inhibited by L-Ascorbate; rate law Competitive inhibition; pH 7.5, 25 °C; IC50(L-Ascorbate) 0.00045 M, concentration(1,2-Dihydronaphthalene-1,2-diol) 9e-05 to 0.0009 M, Ki(L-Ascorbate) 6e-05 M, concentration(L-Ascorbate) 1e-05 to 0.0011 M, concentration(NADP+) 0.00025 M
  NADP+ + 1,2-Dihydronaphthalene-1,2-diol => Naphthalene-1,2-diol + NADPH + H+; tissue lens; inhibited by Isoascorbate; rate law Competitive inhibition; pH 7.5, 25 °C; concentration(Isoascorbate) 1e-05 to 0.0009 M, concentration(NADP+) 0.00025 M, Ki(Isoascorbate) 1.1e-05 M, concentration(1,2-Dihydronaphthalene-1,2-diol) 9e-05 to 0.0009 M, IC50(Isoascorbate) 4.3e-05 M
  NADP+ + 1,2-Dihydronaphthalene-1,2-diol => Naphthalene-1,2-diol + H+ + NADPH; tissue lens; inhibited by Camphorquinone; rate law Noncompetitive inhibition; pH 7.5, 25 °C; concentration(1,2-Dihydronaphthalene-1,2-diol) 9e-05 to 0.0009 M, Ki(Camphorquinone) 0.00047 M, Ki(Camphorquinone) 0.00022 M, concentration(NADP+) 0.00025 M